Organism: Escherichia coli K-12 MG1655
EC: 2.7.1.191
Location: Cytoplasm. Cell inner membrane; Peripheral membrane protein
General function: Involved in phosphoenolpyruvate-dependent sugar phosphotransferase system
Specific function: The phosphoenolpyruvate-dependent sugar phosphotransferase system (sugar PTS), a major carbohydrate active -transport system, catalyzes the phosphorylation of incoming sugar substrates concomitantly with their translocation across the cell membrane. This system is involved in mannose transport

## Reactions
Protein EIIB N(pi)-phospho-L-histidine/cysteine + Sucrose => protein EIIB + sugar phosphate (PMID 22102590)
Protein N(pi)-phospho-L-histidine + Sugar <=> Protein histidine + Sugar phosphate (R03076)
Protein N(pi)-phospho-L-histidine + D-Mannose <=> Protein histidine + Mannose 6-phosphate
D-allopyranose + HPr - phosphorylated => α-D-mannose 6-phosphate + HPr
β-D-fructofuranose + HPr - phosphorylated + D-Fructose => D-tagatofuranose 6-phosphate + HPr
D-Fructose + HPr - phosphorylated => HPr + Fructose 6-phosphate
2-Deoxyglucose + HPr - phosphorylated => 2-Deoxy-D-glucose 6-phosphate + HPr
Sorbitol-6-phosphate + HPr - phosphorylated => HPr
Protein EIIA N(pi)-phospho-L-histidine + protein EIIB => protein EIIA + protein EIIB N(pi)-phospho-L-histidine/cysteine

## Metabolites
2-Deoxy-D-glucose 6-phosphate; 2-Deoxyglucose; D-allopyranose; D-Fructose; D-Glucose; D-Mannose; D-tagatofuranose 6-phosphate; Fructose 6-phosphate; Glucosamine; Glucosamine 6-phosphate; Glucose 6-phosphate; Mannose 6-phosphate; N-Acetyl-D-mannosamine 6-phosphate; N-Acetylmannosamine; Phosphoenolpyruvic acid; Pyruvic acid; Sorbitol-6-phosphate; Sucrose

## Gene Ontology
Component: cell part; cytoplasm; integral to membrane; intracellular part; intrinsic to membrane; membrane part
Function: carbohydrate transmembrane transporter activity; catalytic activity; phosphotransferase activity, alcohol group as acceptor; protein-N(PI)-phosphohistidine-sugar phosphotransferase activity; substrate-specific transmembrane transporter activity; transferase activity; transferase activity, transferring phosphorus-containing groups; transmembrane transporter activity; transporter activity
Process: carbohydrate transport; establishment of localization; phosphoenolpyruvate-dependent sugar phosphotransferase system; transport

## References
PMID 9278503, PMID 2951378, PMID 9074635, PMID 16738553, PMID 9097040, PMID 9298646, PMID 8131846, PMID 8676384, PMID 16079137, PMID 18723842

Protein: PTS system mannose-specific EIIAB component (manX, b1817, UniProt P69797); also called EIIAB-Man, Mannose-specific phosphotransferase enzyme IIA component, EIII-Man, PTS system mannose-specific EIIA component, Mannose-specific phosphotransferase enzyme IIB component, PTS system mannose-specific EIIB component